Regulon: HmcR regulon
Species: Desulfohalobium retbaense DSM 5692
Database: RegPrecise 3
Biological process: Energy metabolism
Regulator family: Rrf2
Regulator locus tag: Dret_0867
Regulog: HmcR - Desulfovibrionales
Regulator type: Transcription factor
Size: 11 genes in 1 operons
Method: comparative genomics reconstruction; positions are relative to the first gene's start codon

Regulated operons:
- hmcA-hmcB-hmcC-hmcD-hmcE-hmcF-Dret_0871-Dret_0870-Dret_0869-Dret_0868-hmcR. Sites: TCGCCTACTCAGCCGGTAGGTTT at -158 (score 5.1); ATACCTACCACTGAAGTAGGATT at -133 (score 5.5). Genes: hmcA (Dret_0877): High-molecular-weight cytochrome c precursor; hmcB (Dret_0876): 4Fe-4S ferredoxin iron-sulfur binding domain protein; hmcC (Dret_0875): Ni/Fe-hydrogenase 2 B-type cytochrome subunit; hmcD (Dret_0874): hmc operon protein 4; hmcE (Dret_0873): hmc operon protein 5; hmcF (Dret_0872): protein of unknown function DUF224 cysteine-rich region domain protein; Dret_0871: Universal stress protein family; Dret_0870: response regulator receiver protein; Dret_0869: response regulator receiver protein; Dret_0868: multi-sensor signal transduction histidine kinase; hmcR (Dret_0867): Transcriptional regulator, BadM/Rrf2 family.
